# Betamethasone and d-chlorpheniramine maleate
KEGG drug D04447
Also called: Celestamine (TN)

Properties:
* Component: Betamethasone, d-Chlorpheniramine maleate

Efficacy:
* Anti-inflammatory

Metabolism:
* Enzyme: CYP3A4

Class:
* Metabolizing enzyme substrate
* DG01633  CYP3A/CYP3A4 substrate
* DG02913  CYP3A4 substrate

Classification:
* Anatomical Therapeutic Chemical (ATC) classification > R RESPIRATORY SYSTEM > R06 ANTIHISTAMINES FOR SYSTEMIC USE > R06A ANTIHISTAMINES FOR SYSTEMIC USE > R06AB Substituted alkylamines > R06AB54 Chlorphenamine, combinations
* Therapeutic category of drugs in Japan > 2  Agents affecting individual organs > 24  Hormones > 245  Adrenal hormone preparations > 2459  Others
* Drug groups > Metabolizing enzyme substrate > DG01633  CYP3A/CYP3A4 substrate > DG02913  CYP3A4 substrate
* Drug metabolizing enzymes and transporters [br08309.html] > Drug metabolizing enzymes

Comment:
* Betamethasone is primarily metabolized by CYP3A4.
* Therapeutic category: 2459
* ATC code: R06AB54
* Product: D04447<JP>

Cross-references:
* PubChem: 17398108
* » Japanese version   » Back
